Enolase (gene ENO, UniProt A7I455, HMDBP13183); also called 2-phospho-D-glycerate hydro-lyase, 2-phosphoglycerate dehydratase

Organism: Campylobacter hominis ATCC BAA-381
EC: 4.2.1.11
Specific function: Catalyzes the reversible conversion of 2-phosphoglycerate into phosphoenolpyruvate. It is essential for the degradation of carbohydrates via glycolysis.
Domains: Enolase_C (PF00113), Enolase_N (PF03952)

Pathways
Biosynthesis of amino acids (map01230); Biosynthesis of secondary metabolites (map01110); Carbon metabolism (map01200); glycolysis; Glycolysis / Gluconeogenesis (map00010); Methane metabolism (map00680); Microbial metabolism in diverse environments (map01120); RNA degradation (map03018)

Gene Ontology
Biological process: glycolysis
Cellular component: cell surface; extracellular region; phosphopyruvate hydratase complex
Molecular function: magnesium ion binding; phosphopyruvate hydratase activity